A pathway in Homo sapiens.

Steps of the pathway (the order is not curated; it follows the arrows of the diagram):
1. Ca²⁺ leads to Ca²⁺ (stimulated by (CACNA1E, CACNA1A, CACNA1B), (CACNA1S, CACNA1C, CACNA1D))
2. Epinephrine binds Adrenergic receptor (ADRB1, ADRB3, ADRB2)
3. Adrenergic receptor (ADRB1, ADRB3, ADRB2) leads to GNAS (inhibited by Arrestin/GRK)
4. GNAS leads to (CACNA1E, CACNA1A, CACNA1B)
5. GNAS leads to Adenylyl cyclases
6. GNAS leads to G bg
7. Adenylyl cyclases leads to cAMP (also taking part, side not shown in the drawing: ATP)
8. cAMP leads to Protein kinase A
9. Protein kinase A leads to (CACNA1E, CACNA1A, CACNA1B)
10. Protein kinase A inhibits IP3 receptors
11. Epinephrine binds Adrenergic receptor (ADRA1A, ADRA1D, ADRA1B)
12. Adrenergic receptor (ADRA1A, ADRA1D, ADRA1B) leads to GNAQ (inhibited by Arrestin/GRK)
13. Adrenergic receptor (ADRA1A, ADRA1D, ADRA1B) leads to G
14. Na⁺ leads to G alpha i/o/z (stimulated by (CHRM4, CHRM5), (CHRM2, CHRM1, CHRM3))
15. G alpha i/o/z leads to (KCNJ3, KCNJ5)
16. G alpha i/o/z leads to ANXA6
17. Acetylcholine binds (CHRM2, CHRM1, CHRM3)
18. (CHRM4, CHRM5) leads to G bg
19. (GNAQ, GNA11) leads to 2xPLCB3 complex
20. 2xPLCB3 complex leads to PIP2
21. PIP2 leads to IP3
22. PIP2 leads to DAG
23. IP3 leads to (CASQ1, CASQ2, CALR) (stimulated by (ITPR2, ITPR1, ITPR3))
24. IP3 leads to IP4
25. IP3 leads to IP3 receptors (dashed line)
26. (CASQ1, CASQ2, CALR) leads to Ca²⁺ (stimulated by (ITPR2, ITPR1, ITPR3))
27. IP4 leads to IP3 receptors
28. K⁺ leads to K⁺ (catalysed by (KCNJ3, KCNJ5))
29. K⁺ leads to K⁺ (with KCNB1)
30. (Calsequestrin (CASQ1), Calreticulin, Ca²⁺) <-> Ca²⁺ (also taking part, side not shown in the drawing: (CASQ1, CASQ2, CALR))
31. Ca²⁺ stimulates (RYR2, RYR1, RYR3)
32. (RYR2, RYR1, RYR3) leads to Ca²⁺
33. STIM2 leads to ORAI1
34. Ca²⁺ leads to Ca²⁺ (stimulated by ORAI1)
35. FKBP1A leads to FKBP12 (promoted by Protein kinase A)
36. Na⁺ leads to Na⁺ (stimulated by Na+/K+ ATPase (ATP1A4, ATP1B1, FXYD2, ATP1B2, ATP1B3))
37. PLN + ATP leads to Phospholamban (PLN) {P} + ADP (promoted by CaM kinase, Protein kinase A)
38. Na⁺ leads to Na⁺ (stimulated by (SLC8A1, SLC8A3))
39. Ca²⁺ + ATP leads to Ca²⁺ + (Pi, ADP) (stimulated by (ATP2A3, ATP2A2))
40. Ca²⁺ + ATP leads to Ca²⁺ + (Pi, ADP) (stimulated by (ATP2B1, ATP2B3, ATP2B2))
41. Ca²⁺ <-> Ca²⁺ (with Connexin)
42. Ca²⁺ leads to Ca²⁺
43. Ca²⁺ leads to Ca²⁺ (stimulated by (CACNB1, CACNB3))
44. Ca²⁺ leads to Ca²⁺ (stimulated by (SLC8A1, SLC8A3))
45. K⁺ leads to K⁺ (stimulated by Na+/K+ ATPase (ATP1A4, ATP1B1, FXYD2, ATP1B2, ATP1B3))
46. Membrane depolarization leads to (CACNB1, CACNB3)

Also drawn, without a connecting line: Adenylyl cyclases (ADCY4, ADCY1, ADCY5, ADCY2, ADCY8, ADCY3, ADCY9, ADCY7, ADCY6); Protein kinase A (PRKACA, PRKACB, PRKAR1B, PRKAR1A, PRKAR2B, PRKAR2A); signaling; Regulators of G-protein (RGS6, RGS1, RGS20, RGS10, RGS14, RGS5, RGS18, RGS7, RGS19, RGS17, RGS16, RGS11, RGS4, RGS2, RGS9, RGS3); PKC inhibitor protein-1 (YWHAB, YWHAZ, YWHAH, SFN, YWHAE, YWHAQ, YWHAG); CaM kinase (CAMK2G, CAMK2A, CAMK4, CAMK2D, CAMK2B, CAMK1); GRK (GRK5, GRK4, GRK6); PKA Inhibitors (PKIB, PKIA, PKIG); Calmodulin (CALM1, CALM2, CALM3); beta; G (GNB4, GNB3, GNB5, GNB2, GNB1); Protein kinase C (PRKCB1, PRKD1, PRKCD, PRKCE, PRKCZ, PRKCH, PRKCQ, PRKCA, PRKCG); Beta arrestin (ARRB2, ARRB1); Phospholamban (PLN) {P}; GNAI1; GNAI2; GNAI3; GNAO1; GNAZ; GJA1; GJA8; GJB1; GJA3; CX36 (GJD2); GJB2; GJA4; GJA10 (GJA9); GJB3; GJA5; GJA12 (GJC2); GJB4; GJA7 (GJC1); GJB5; GJB6

Gene products (151): CACNB1, STIM2, CALM1, CAMK2G, RYR2, RGS6, ADCY4, GNG2, ADCY1, CAMK2A, PRKCB, CACNA1E, GNG13, RGS1, ATP2B1, PRKACA, GNAI2, ATP2A3, ATP2B3, GJA5, PLCB3, ADRA1A, GNB4, PLN, RGS20, GJA9, CALM2, PRKACB, RYR1, CAMK4, ADCY5, PKIB, ARRB2, RGS10, ADRA1D, ADRB1, RGS14, CACNA1S, CHRM4, CHRM2, CACNA1C, GJC1, KCNB1, ADCY2, GJA1, ITPR2, PRKAR1B, CACNA1D, CAMK2D, GNB3, CACNA1A, KCNJ3, RGS5, YWHAB, GNB5, KCNJ5, YWHAZ, YWHAH, GJA3, ITPR1, ATP2B2, GJB3, GJB4, SFN, PRKD1, GNG12, GNAQ, GNG11, PRKCD, GNG7, GJB6, GNAI3, PRKCE, RGS18, RGS7, GRK5, GNG8, PKIA, RYR3, ITPR3, ADCY8, CHRM1, RGS19, ADRA1B, CALM3, FKBP1A, GJB1, GJA8, RGS17, CASQ1, ADCY3, YWHAE, ANXA6, GNA11, GNG5, ADCY9, RGS16, SLC8A1, YWHAQ, ADCY7, GNAZ, ADRB3, GJB5, CALR, RGS11, GNGT1, PRKCZ, PRKAR1A, GNB2, PKIG, RGS4, PRKCH, PRKAR2B, PRKCQ, GNG3, PRKCA, GJC2, GNB1, CASQ2, GNAO1, SLC8A3, ATP2A2, RGS2, ARRB1, GNAS, GJB2, CACNA1B, GNAI1, CHRM3, RGS9, CHRM5, CAMK2B, GJA4, GNG4, YWHAG, CAMK1, CACNB3, PRKCG, ADCY6, GRK4, PRKAR2A, ADRB2, RGS3, GJD2, GRK6, ATP1A4, ATP1B1, FXYD2, ATP1B2, ATP1B3, ORAI1

Small molecules: ATP (CAS 1927-31-7), Epinephrine (HMDB0000068), Na⁺ (HMDB0000588), Acetylcholine (CAS 51-84-3), Pi (HMDB0001429), IP4 (CHEBI:16783), DAG, IP3 (Chemspider 388562), ADP (CAS 58-64-0), K⁺ (HMDB0000586), Ca²⁺ (HMDB0000464), cAMP (PubChem-compound 6076), PIP2 (HMDB0010032), ADP (HMDB0001341), Ca²⁺ (CHEBI:29108)

Pathway name: Calcium regulation in cardiac cells
Organism: Homo sapiens. WikiPathways WP536.
Classified as: cardiac muscle cell; calcium/calcium-mediated signaling pathway; cardiovascular system disease

Calcium is a common signaling molecule. Once it enters the cytoplasm, it exerts allosteric regulatory effects on many enzymes and proteins. Calcium can act in signal transduction after influx resulting from activation of ion channels or as a second messenger caused by indirect signal transduction pathways such as G protein-coupled receptors. Movement of calcium ions from the extracellular matrix to the cytoplasm alters membrane depolarization. This is seen in the heart, during the plateau phase of ventricular contraction. In this example, calcium acts to maintain depolarization of the heart.

Source: Wikipedia

Proteins on this pathway have targeted assays available via the CPTAC Assay Portal

Diagram labels: L-type Ca²⁺ channel; M1 muscarinic receptor; Beta gamma; Repolarization; Sarcoplasmic reticulum; Cytosol; IP3 receptors; Dihydropyridine-sensitive; Na⁺/Ca²⁺ exchanger; G alpha i/o/z; Gap junctions (connexins)
Notes on components:
- ADCY4: There is no SwissProt entry for a full-length sequence in mouse. This EST is from the Affymetrix Murine6500 chip.
- ADCY5: There is no SwissProt entry for a full-length sequence in mouse. This EST is from the Affymetrix Murine6500 chip.
- DAG: DAG = aspartate-alanine-glycine
- ADCY2: There is no SwissProt entry for a full-length sequence in mouse. This EST is from the Affymetrix Murine6500 chip.
- YWHAZ: PMID: 9861170 PMID: 1317796
- PRKCE: This EST is listed on the Affymetrix Murine6500 chip. The SwissProt entry name is KPCE MOUSE.
References:
- Marks AR (2003) Calcium and the heart: a question of life and death. J Clin Invest. PMID 12618512